Pathogenesis and Therapeutic Approaches of Diabetic Neuropathy in the Retina
The Pathogenesis and Therapeutic Approaches of Diabetic Neuropathy in the Retina. Toshiyuki Oshitari. Int J Mol Sci. 2021 Aug;22(16):9050. PMC8396448, F3

Hypothetic cell death pathways of RGCs under diabetic stress. Diabetic stress includes hyperglycemia, AGEs signaling, oxidative stress, excitotoxicity, and polyol pathway. These biochemical injuries are similar to physical injuries. In fact, some cell death mechanisms of biochemical injuries are, in part, common with those of physical injuries. Thus, the scheme partly includes evidence derived from optic nerve injury models and retinal culture studies. In cultured retinas, c-Fos is essential for neuronal apoptosis after injury []. C-Fos transfers the cell death signals to mitochondria by p53 upregulation resulting in Bax upregulation and Bcl-xL downregulation []. C-Jun is a partner of c-Fos and makes heterodimer activator protein-1 (AP-1). Retinas exposed to high glucose activate c-Jun and JNK in neurons in the ganglion cell layer []. Thus, the c-Fos/c-Jun (AP-1)/JNK signaling axis is related to neuronal cell death under diabetic stress []. Caspase -8, -9, and -3 are associated with neuronal cell death []. In fact, overexpression of Bcl-xL rescues damaged retinal ganglion cells []. In AGEs exposed retina, caspase-9, and apoptosis-inducing factor (AIF) expression are correlated with increasing neuronal cell death []. Thus, both caspase-dependent and caspase-independent pathways are associated with the AGE-induced neuronal cell death []. The AGE-RAGE signaling results in increasing the production of ROS which leads to ER stress-induced apoptosis. In fact, taurine-conjugated ursodeoxycholic acid (TUDCA) and anti-ER stress reagents reduce neuronal cell death in AGE-exposed retinas []. ROS production is also associated with pyroptosis via cleavage of GSDMD by caspase-1 or -11. Autophagy signaling is usually regulated by the mammalian target of rapamycin (mTOR) pathway under physiological conditions. Under diabetic stress, the intrinsic survival pathway should be decreased resulting in activation of autophagy signaling. Over activation of autophagy signaling may cause to autophagic cell death. TNF-α, tumor necrosis factor-α; TRADD, TNF receptor 1-associated death domain protein; FADD, Fas-associated death domain; TRAF2, TNF receptor-associated factor 2; Casp8, caspase-8; tBID, truncated Bid; Bcl-2, B-cell lymphoma 2; Bcl-xL, B-cell lymphoma-extra large; Casp-9, caspase-9; Apaf-1, Apoptosis protease-activating factor 1; cyto c, cytochrome c; ROS, reactive oxygen species; GSDMD, Gasdermin D; CAD, Caspase-activated DNase; AP-1, activator protein-1; ER, endoplasmic reticulum; PERK, protein kinase-like ER eukaryotic initiation factor-2alpha kinase; IRE1, inositol-requiring ER-to-nucleus signaling protein 1; ATF6, activating transcription factor-6; CHOP, CCAAT/enhancer-binding protein homologous protein; JNK, c-Jun N-terminal kinase; elF-2α, Eukaryotic Initiation Factor-2α; AGEs, advanced glycation end-products; RAGE, receptor for AGEs; NADP, nicotinamide adenine dinucleotide phosphate (NADP+ oxidized form; NADPH reduced form); AMP, adenosine monophosphate, ATP, adenosine triphosphate.

Automatic matches of the figure's words to Homo sapiens gene names (unchecked): SP2, SP1, GSDMD, ATF6, TRAF2, ATF4, CASP1, CASP9, TRADD, BID, BAX, FADD, CASP3, CAD, BAD
